Relations of Homo sapiens IQCE in Comparative Toxicogenomics Database, through Pathway Commons
Gene-to-gene relations here were derived automatically, often by joining two papers through a shared chemical. They need not mean that one gene acts on the other.

IQCE has its expression controlled by NOG [PMID 27188386].
IQCE is affected by 4,4'-sulfonyldiphenol [PMID 31601247]; Aflatoxin B2 alpha [PMID 30157460]; Arsenic [PMID 25304211]; N(alpha)-methyl-L-tryptophan [PMID 31054353]; Zinc deficiency [PMID 19071009]; all-trans-retinoic acid [PMID 23724009]; aristolochic acid A [PMID 33212167]; benzo[a]pyrene [PMID 26238291, 27901495, 30157460]; benzo[e]pyrene [PMID 30157460]; bisphenol A [PMID 31601247]; dicrotophos [PMID 28302478]; dorsomorphin [PMID 27188386]; doxorubicin [PMID 29803840]; mercury dibromide [PMID 26272509, 27188386]; methapyrilene [PMID 30157460]; methyl methanesulfonate [PMID 23649840]; methylmercury chloride [PMID 28001369]; ozone [PMID 35430440]; ribonucleotide; silicon dioxide [PMID 25895662]; valproic acid [PMID 23179753, 25979313, 27188386, 29154799].